# C3a anaphylatoxin
KEGG compound C02002

## Properties
  Sequence: Ser Val Gln Leu Thr Glu Lys Arg Met Asp Lys Val Gly Lys Tyr Pro Lys Glu Leu Arg Lys Cys Cys Glu Asp Gly Met Arg Glu Asn Pro Met Arg Phe Ser Cys Gln Arg Arg Thr Arg Phe Ile Ser Leu Gly Glu Ala Cys Lys Lys Val Phe Leu Asp Cys Cys Asn Tyr Ile Thr Glu Leu Arg Arg Gln His Ala Arg Ala Ser His Leu Gly Leu Ala Arg
  Type: Peptide
  Organism: Homo sapiens

## Pathways
  Complement and coagulation cascades (map04610)

## Cross-references
  PubChem: 5098
  NIKKAJI: J2.734.903J
